Pathway figure: Cell type-specific temporal dynamics of R-Smad phosphoisoforms
Paper: Smad phosphoisoform signaling specificity: the right place at the right time. Koichi Matsuzaki. Carcinogenesis. 2011 Nov;32(11):1578-1588. PMC3204345, F5
Text mining of the figure suggests these Homo sapiens genes: SMAD3, TGFBR1, TGFB1, TGFB2, NRAS, TGFB3, HRAS, KRAS

Caption: Cell type-specific temporal dynamics of R-Smad phosphoisoforms. Although linker phosphorylation is transient after mitogen treatment of normal epithelial cells (A), mitogen-inducible phosphorylation generally persists in various mesenchymal cells (B). Moreover, constitutive linker phosphorylation is found in almost all types of carcinomas and Ras-transformed cells (C). Because mitogenic pSmad3L signaling is followed by the cytostatic pSmad3C signaling in normal epithelial homeostasis, pSmad2L/C and pSmad3L/C rarely exist in normal epithelial cells (A). Resembling observations in mesenchymal cells (B), carcinomas acquire an invasive phenotype via the pSmad2L/C pathway created by a combination of TGF-β signal with intracellular Ras signal (C).
